2-aminomethyl-2-tricyclo(3.3.1.1(1,7))decaneacetic acid hydrochloride
Rattus norvegicus, Comparative Toxicogenomics Database, MeSH C503772

2-aminomethyl-2-tricyclo(3.3.1.1(1,7))decaneacetic acid hydrochloride results in decreased activity of protein:
- Cacna2d1, Cacnb3 (PMID 21059371)

Interactions in context:
- 2-aminomethyl-2-tricyclo(3.3.1.1(1,7))decaneacetic acid hydrochloride affects the activity of [CACNA1D protein co-treated with CACNB3 protein] (PMID 19796812)
- CACNA2D1 protein results in increased susceptibility to [2-aminomethyl-2-tricyclo(3.3.1.1(1,7))decaneacetic acid hydrochloride affects the activity of [CACNA1D protein co-treated with CACNB3 protein]] (PMID 19796812)
